Availability and utilization of glucose and glutamine to generate uridine diphosphate-N-acetylglucosamine (UDP-GlcNAc) in different states in pancreatic cells
Interplays of glucose metabolism and KRAS mutation in pancreatic ductal adenocarcinoma. Yu-Huei Liu, et al. Cell Death Dis. 2022 Sep;13(9):817. PMC9508091, F3

A During resting, approximately 2–5% of cellular glucose enters the hexosamine biosynthesis pathway (HBP) to generate the end product UDP-GlcNAc. B During adaptation, high glucose induces genome instability through O-linked-N-acetylglucosaminylation (O-GlcNAcylation) of phosphofructokinase 1 (PFK1) and ribonucleotide reductase catalytic subunit M1 (RRM1) to direct glycolysis and the pentose phosphate pathway (PPP) into the HBP. C During hyperproliferation, such as in pancreatic cancer cells, both high glucose and high glutamine are required through overactivation/overexpression of PFK1, shunting glycolysis into the PPP and HBP to generate energy and biosynthesis precursors to meet the needs of cancer cells. G6P glucose 6-phosphate, F6P fructose 6-phosphate, FBP fructose 1,6-phosphate, GFAT glutamine:fructose-6-phosphate amidotransferase, R5P ribose 5-phosphate, PRPP phosphoribosyl pyrophosphate, NDP nucleoside diphosphate, dNDP deoxynucleoside diphosphates, GlcN6P glucosamine-6-phosphate, UDP-GlcNAc uridine diphosphate-N-acetylglucosamine.

Text mining of the figure suggests these Homo sapiens genes: FBP1, FOLR1, FOLR2, FUBP1, RAB14, PFKM, G6PD, UBL4A, GFPT1, NDP, NR2E3
